Reaction: H+ + NADPH + O2 + 3-Hydroxycinnamate <-> H2O + NADP+ + Caffeate (SABIO-RK)
MetaNetX Reaction: MNXR132118

Arabidopsis thaliana: trans-cinnamate 4-monooxygenase (EC 1.14.14.91), CYP73A5 (P92994). Source: Non-natural cinnamic acid derivatives as substrates of cinnamate 4-hydroxylase (PMID 17141284).
  - O2 + H+ + 3-Hydroxycinnamate + NADPH => NADP+ + Caffeate + H2O; rate law Michaelis-Menten; recombinant; 30 °C; Km(3-Hydroxycinnamate) 1.31e-05 ± 2.3e-06 M, kcat/Km(3-Hydroxycinnamate) 2.967e+05 M^-1 s^-1, kcat 3.867 ± 0.4033 s^-1, concentration(3-Hydroxycinnamate) 5e-07 to 4e-05 M, concentration(NADPH) 0.001 M